MRPL15: pathway-derived functional interactions
Reactome functional interaction network. Organism: Homo sapiens.

- MRPL15 is acted on by [catalysis, same complex, shared input] AURKAIP1, CHCHD1, DAP3, ERAL1, KGD4, MRPS10, MRPS11, MRPS12, MRPS14, MRPS15, MRPS16, MRPS17, MRPS18A, MRPS18B, MRPS18C, MRPS2, MRPS21, MRPS22, MRPS23, MRPS24, MRPS25, MRPS26, MRPS27, MRPS28, MRPS30, MRPS31, MRPS33, MRPS34, MRPS35, MRPS5, MRPS6, MRPS7, MRPS9, PTCD3.
- MRPL15 is acted on by [catalysis, shared input] MTIF2, MTIF3.
- MRPL15 is functionally linked, without direction, to [same complex, shared input] GFM1, GFM2, MRPL58, MRRF, MTRF1L, TUFM.
- MRPL15 is functionally linked, without direction, to [same complex] GADD45GIP1, MRPL1, MRPL10, MRPL11, MRPL12, MRPL13, MRPL14, MRPL16, MRPL17, MRPL18, MRPL19, MRPL2, MRPL20, MRPL21, MRPL22, MRPL23, MRPL24, MRPL27, MRPL28, MRPL3, MRPL30, MRPL32, MRPL33, MRPL34, MRPL35, MRPL36, MRPL37, MRPL38, MRPL39, MRPL4, MRPL40, MRPL41, MRPL42, MRPL43, MRPL44, MRPL45, MRPL46, MRPL47, MRPL48, MRPL49, MRPL50, MRPL51, MRPL52, MRPL53, MRPL54, MRPL55, MRPL57, MRPL9, OXA1L.